Finding Novel Molecular Connections between Developmental Processes and Disease
Finding Novel Molecular Connections between Developmental Processes and Disease. Jisoo Park, et al. PLoS Comput Biol. 2014 May;10(5):e1003578. PMC4038461, F6

The relationships shown here are derived from the VEGF, PI3K-AKT, mTOR, and HIF-1 signaling pathways and the “Pathways in Cancer” map in the KEGG Pathway database. Dashed lines represent indirect regulation. Genes highlighted in orange are the five lung development genes implicated in ROP.

Possible Homo sapiens genes, matched automatically to the figure's text: SRC, HIF1A, MTOR, NOS3
